Organism: Clostridia-1
Source: RegPrecise 3
Regulator type: Transcription factor
Regulation mode: repressor
Genomes: Clostridium beijerincki NCIMB 8052 (2 genes); Clostridium perfringens ATCC 13124 (2 genes); Clostridium botulinum A str. ATCC 3502 (3 genes)
Most common sites: AATATGTTTAAACATATT, AATTTGTTTAAACAAATA, AACTTATACGTACAAGTT, AACATATACGTATATGTT, AAGATATACGTACAAGTT, AACATGTACGTACAAGAT

Regulated gene orthologs, most conserved first:
- treP (Trehalose-specific PTS system, EIIABC component (EC 2.7.1.69)): 3 of 3 genomes (Cbei_2320, CPF_0541, CBO1987)
- treA (Trehalose-6-phosphate hydrolase (EC 3.2.1.93)): 3 of 3 genomes (Cbei_2321, CPF_0542, CBO1988)
- treR (Trehalose transcriptional repressor, GntR family): 1 of 3 genomes (CBO1989)

Regulog: TreR - Clostridia-1
Biological process: Trehalose utilization
Effector: Trehalose-6-phosphate
Regulator family: GntR/Others
